Relations of Homo sapiens PHF8 in PhosphoSitePlus, through Pathway Commons

PHF8 has its phosphorylation controlled by CDK1 [PMID 15302935, 19413330, 19690332, 19691289, 20622854, 20860994 and 11 more]; CDK2 [PMID 18669648, 19413330, 19664994, 19690332, 20068231, 20363803 and 19 more]; CHEK1 [PMID 19690332, 21851590, 23749302, 24719451, 25159151, 27251275]; CSNK2A1 [PMID 18669648, 19690332, 20363803, 20393185, 21406692, 21659604 and 14 more].